# caffeine:oxygen oxidoreductase (N1-demethylating)
KEGG reaction R07956

Equation
Caffeine + NADPH + H+ + Oxygen <=> Theobromine + NADP+ + Formaldehyde + H2O

Compounds
* H2O (C00001, H2O)
* NADPH (C00005, C21H30N7O17P3)
* NADP+ (C00006, C21H29N7O17P3)
* Oxygen (C00007, O2)
* Formaldehyde (C00067, CH2O)
* H+ (C00080, H)
* Theobromine (C07480, C7H8N4O2)
* Caffeine (C07481, C8H10N4O2)

Substrate-product pairs
* NADPH / NADP+ (RC00001)
* Theobromine / Caffeine (RC00334)
* Formaldehyde / Caffeine (RC01797)

Pathways
* Caffeine metabolism (map00232)
* Metabolic pathways (map01100)
* Biosynthesis of secondary metabolites (map01110)
* Microbial metabolism in diverse environments (map01120)

Modules
* Caffeine degradation, caffeine => xanthine (M00915)

Enzymes
* methylxanthine N1-demethylase (EC 1.14.13.178)

Orthologs
* methylxanthine N1-demethylase (ndmA, K21722)

Cross-references
* RHEA: 36274
